Androgen biosynthesis
Homo sapiens pathway, WikiPathways WP5393
Classified as: steroid biosynthetic pathway; lipid metabolic pathway

Androgen metabolism and involved enzymes, from L. Schiffer.

Interactions (the order is not curated; it follows the arrows of the diagram):
1. Pregnenolone => 17alpha- hydroxypregnenolone (catalysed by CYP17A1; Rhea 50237; EC:1.14.14.19)
2. Pregnenolone => Progesterone (catalysed by (HSD3B2, HSD3B1))
3. 17alpha- hydroxypregnenolone => Dehydroepiandrosterone (catalysed by CYP17A1)
4. 17alpha- hydroxypregnenolone => 17alpha- hydroxyprogesterone (catalysed by (HSD3B2, HSD3B1))
5. Dehydroepiandrosterone => 16alpha-Hydroxydehydroepiandrosterone (catalysed by CYP3A4; Rhea 47221)
6. Dehydroepiandrosterone => DHEAS (catalysed by SULT2A1; Rhea 51217; EC:2.8.2.2)
7. Dehydroepiandrosterone => 5-Androstenediol (catalysed by (HSD17B3, AKR1C3); Rhea 46629)
8. Dehydroepiandrosterone => Androstenedione (catalysed by (HSD3B2, HSD3B1))
9. 16alpha-Hydroxydehydroepiandrosterone => 16alpha-hydroxy androst-4-ene-3,17-dione (catalysed by HSD3B1)
10. 16alpha-hydroxy androst-4-ene-3,17-dione => 16alpha-Hydroxytestosterone
11. 16alpha-hydroxy androst-4-ene-3,17-dione => 5alpha-androstan- 16alpha-ol-3,17-dione (catalysed by (SRD5A2, SRD5A1))
12. 16alpha-hydroxy androst-4-ene-3,17-dione => 16alpha-hydroxyestrone (catalysed by (POR, CYP17A1))
13. 16alpha-hydroxy androst-4-ene-3,17-dione => 5beta-androstan- 16alpha-ol-3,17-dione (catalysed by AKR1D1)
14. 16alpha-Hydroxytestosterone => 5alpha-androstan- 16alpha,17beta-diol-3one (catalysed by (SRD5A2, SRD5A1))
15. 16alpha-Hydroxytestosterone => 5beta-androstan- 16alpha,17beta-diol-3one (catalysed by AKR1D1)
16. 16alpha-Hydroxytestosterone => Estriol (catalysed by (POR, CYP17A1))
17. 16alpha-Hydroxytestosterone => 16alpha-hydroxy androst-4-ene-3,17-dione
18. 5alpha-androstan- 16alpha,17beta-diol-3one => 5alpha-Androstan- 3alpha,16alpha,17beta-triol (catalysed by (AKR1C4, AKR1C3, AKR1C1, AKR1C2); EC:1.1.1.357)
19. 5beta-androstan- 16alpha,17beta-diol-3one => 5beta-Androstan- 3alpha,16alpha,17beta-triol (catalysed by (AKR1C4, AKR1C3, AKR1C1, AKR1C2); EC:1.1.1.357)
20. Estriol => 16alpha-hydroxyestrone
21. 16alpha-hydroxyestrone => Estriol (catalysed by (HSD17B1, Other); EC 1.1.1.62)
22. 5alpha-androstan- 16alpha-ol-3,17-dione => 16alpha-hydroxyandrosterone (catalysed by (AKR1C4, AKR1C3, AKR1C1, AKR1C2); EC:1.1.1.357)
23. 5beta-androstan- 16alpha-ol-3,17-dione => 16alpha-Hydroxyetiocholanolone (catalysed by (AKR1C4, AKR1C3, AKR1C1, AKR1C2); EC:1.1.1.357)
24. DHEAS => 3beta,16alpha-Dihydroxy- androstenone sulfate (catalysed by CYP3A7; Rhea 47225)
25. DHEAS => Dehydroepiandrosterone (catalysed by STS; Rhea 19874; EC:3.1.6.2)
26. 3beta,16alpha-Dihydroxy- androstenone sulfate => 16alpha-Hydroxydehydroepiandrosterone (catalysed by STS; EC:3.1.6.2)
27. 5-Androstenediol => Dehydroepiandrosterone (catalysed by (HSD17B4, HSD17B2))
28. 5-Androstenediol => Testosterone (catalysed by (HSD3B2, HSD3B1))
29. Testosterone => Androstenedione (catalysed by (HSD17B4, HSD17B2); Rhea 14930; EC:1.1.1.51)
30. Testosterone => 11beta-hydroxy testosterone (catalysed by CYP11B1; Rhea 53445; EC:1.14.15.4)
31. Testosterone => 6beta-hydroxytestosterone (catalysed by CYP3A4; Rhea 46297; EC:1.14.14.1)
32. Testosterone => 5alpha- dihydrotesosterone (catalysed by (SRD5A2, SRD5A1); Rhea 50822; EC:1.3.1.22)
33. Testosterone => 5beta- Dihydrotestosterone (catalysed by AKR1D1)
34. Androstenedione => Testosterone (catalysed by (HSD17B3, AKR1C3); Rhea 14931; EC:1.1.1.239)
35. Androstenedione => 5alpha- androstanedione (catalysed by (SRD5A2, SRD5A1); Rhea 50817; EC:1.3.1.22)
36. Androstenedione => 5beta- androstanedione (catalysed by AKR1D1; Rhea 46657; EC:1.3.1.3)
37. 5alpha- androstanedione => Androsterone (catalysed by (AKR1C4, AKR1C3, AKR1C1, AKR1C2); EC:1.1.1.357)
38. Androsterone => 5alpha- androstanedione
39. Androsterone => 5alpha-androstane- 3alpha,17beta-diol (catalysed by (AKR1C3, Other))
40. 5alpha-androstane- 3alpha,17beta-diol => Androsterone (catalysed by (HSD17B2, Other))
41. 5beta- androstanedione => Etiocholanolone (catalysed by (AKR1C4, AKR1C3, AKR1C1, AKR1C2); EC:1.1.1.357)
42. Etiocholanolone => 5beta- androstanedione
43. Etiocholanolone => 5beta-androstane- 3alpha,17beta-diol (catalysed by (AKR1C3, Other))
44. 5beta-androstane- 3alpha,17beta-diol => Etiocholanolone (catalysed by (HSD17B2, Other))
45. 11beta-hydroxy testosterone => 5alpha-androstan- 11beta,17beta-diol-3one (catalysed by (SRD5A2, SRD5A1); PMID 23856005)
46. 11beta-hydroxy testosterone => 11beta-Hydroxyandrostenedione (catalysed by HSD17B2)
47. 11beta-hydroxy testosterone => 11-keto-testosterone (catalysed by HSD11B2)
48. 5alpha-androstan- 11beta,17beta-diol-3one => 11beta-hydroxyandrostan-3,17-dione (catalysed by HSD17B2)
49. 11beta-hydroxyandrostan-3,17-dione => 11beta-hydroxyandrosterone (catalysed by (AKR1C4, AKR1C3, AKR1C1, AKR1C2); EC:1.1.1.357)
50. 11beta-Hydroxyandrostenedione => 11beta-hydroxyandrostan-3,17-dione (catalysed by (SRD5A2, SRD5A1))
51. 11beta-Hydroxyandrostenedione => Adrenosterone (catalysed by HSD11B2; Rhea 69409)
52. Adrenosterone => 11beta-Hydroxyandrostenedione (catalysed by HSD11B1)
53. Adrenosterone => 11-keto-testosterone (catalysed by HSD17B4, HSD17B2; Rhea 53485)
54. Adrenosterone => 5alpha-Androstane-3,11,17-trione (catalysed by SRD5A2; EC:1.3.1.22; PMID 32629108)
55. Adrenosterone => 5beta-Androstane-3,11,17-trione (catalysed by AKR1D1; EC:1.3.1.3; PMID 32629108)
56. 11-keto-testosterone => 11beta-hydroxy testosterone (catalysed by HSD11B1)
57. 11-keto-testosterone => Adrenosterone (catalysed by AKR1C3)
58. 11-keto-testosterone => 11-Ketodihydrotestosterone (catalysed by SRD5A2; EC:1.3.1.22; PMID 32629108)
59. 11-keto-testosterone => 11-Keto-5beta- dihydrotestosterone (catalysed by AKR1D1; EC:1.3.1.2; PMID 32629108)
60. 11-Ketodihydrotestosterone => 5alpha-Androstane-3,11,17-trione (catalysed by HSD17B2)
61. 11-Ketodihydrotestosterone => 5alpha-Androstan- 3alpha,17beta-diol-11-one (catalysed by (AKR1C4, AKR1C3, AKR1C1, AKR1C2); EC:1.1.1.357)
62. 5alpha-Androstane-3,11,17-trione => 11-Ketodihydrotestosterone (catalysed by AKR1C3)
63. 5alpha-Androstane-3,11,17-trione => 11-Ketoandrosterone (catalysed by (AKR1C4, AKR1C3, AKR1C1, AKR1C2); EC:1.1.1.357)
64. 11-Ketoandrosterone => 5alpha-Androstan- 3alpha,17beta-diol-11-one (catalysed by AKR1C3)
65. 5alpha-Androstan- 3alpha,17beta-diol-11-one => 11-Ketoandrosterone (catalysed by HSD17B2)
66. 11-Keto-5beta- dihydrotestosterone => 5beta-Androstane-3,11,17-trione (catalysed by HSD17B2)
67. 11-Keto-5beta- dihydrotestosterone => 5beta-Androstan- 3alpha,17beta-diol-11-one (catalysed by (AKR1C4, AKR1C3, AKR1C1, AKR1C2); EC:1.1.1.357)
68. 5beta-Androstane-3,11,17-trione => 11-Keto-5beta- dihydrotestosterone (catalysed by AKR1C3)
69. 5beta-Androstane-3,11,17-trione => 11-Ketoetiocholanolone (catalysed by (AKR1C4, AKR1C3, AKR1C1, AKR1C2); EC:1.1.1.357)
70. 11-Ketoetiocholanolone => 5beta-Androstan- 3alpha,17beta-diol-11-one (catalysed by AKR1C3)
71. 5beta-Androstan- 3alpha,17beta-diol-11-one => 11-Ketoetiocholanolone (catalysed by HSD17B2)
72. 5alpha- dihydrotesosterone => 5alpha-androstane- 3alpha,17beta-diol (catalysed by (AKR1C4, AKR1C3, AKR1C1, AKR1C2); EC:1.1.1.357)
73. 5beta- Dihydrotestosterone => 5beta-androstane- 3alpha,17beta-diol (catalysed by (AKR1C4, AKR1C3, AKR1C1, AKR1C2); EC:1.1.1.357)
74. 17alpha- hydroxyprogesterone => Androstenedione (catalysed by CYP17A1)
75. 17alpha- hydroxyprogesterone => 5alpha-Pregnan-17alpha -ol-3,20-dione (catalysed by SRD5A1)
76. 5alpha-Pregnan-17alpha -ol-3,20-dione => 17alpha-hydroxy- alloprogesterone (catalysed by (AKR1C4, AKR1C3, AKR1C1, AKR1C2); EC:1.1.1.357)
77. 17alpha-hydroxy- alloprogesterone => Androsterone
78. Progesterone => 17alpha- hydroxyprogesterone (catalysed by CYP17A1; Rhea 46309; EC:1.14.14.19)
79. Progesterone => 16alpha- hydroxyprogesterone (catalysed by CYP17A1; EC:1.14.14.19)
80. Progesterone => 5alpha-dihydroprogesterone (catalysed by SRD5A1; Rhea 21954; EC:1.3.1.22)
81. 5alpha-dihydroprogesterone => 5alpha-Pregnan-17alpha -ol-3,20-dione (catalysed by CYP17A1)
82. 5alpha-dihydroprogesterone => Allopregnanolone (catalysed by (AKR1C4, AKR1C3, AKR1C1, AKR1C2); EC:1.1.1.357)
83. Allopregnanolone => 17alpha-hydroxy- alloprogesterone (catalysed by CYP17A1)

Also drawn, without a connecting line: POR

Genes and proteins (22): HSD17B4, HSD17B2, SRD5A2, HSD3B2, STS, SRD5A1, CYP11B1, AKR1D1, POR, HSD17B3, CYP3A4, HSD3B1, CYP3A7, HSD11B2, HSD11B1, SULT2A1, AKR1C4, AKR1C3, AKR1C1, AKR1C2, CYP17A1, HSD17B1

Metabolites: 5beta-androstan- 16alpha,17beta-diol-3one, 11-keto-testosterone, 5-Androstenediol, 11-Keto-5beta- dihydrotestosterone, Adrenosterone, 5alpha-androstan- 16alpha,17beta-diol-3one, 16alpha- hydroxyprogesterone, 5beta-Androstane-3,11,17-trione, 17alpha- hydroxyprogesterone, 11beta-hydroxyandrosterone, 5alpha-androstan- 11beta,17beta-diol-3one, 17alpha- hydroxypregnenolone, Testosterone, 5beta-androstan- 16alpha-ol-3,17-dione, 6beta-hydroxytestosterone, 11-Ketodihydrotestosterone, Etiocholanolone, 5alpha-androstan- 16alpha-ol-3,17-dione, 5alpha-Pregnan-17alpha -ol-3,20-dione, 5beta-androstane- 3alpha,17beta-diol, 5beta- Dihydrotestosterone, 5alpha-androstane- 3alpha,17beta-diol, Allopregnanolone, Androstenedione, Progesterone, 5alpha-dihydroprogesterone, Pregnenolone, Androsterone, 11beta-hydroxyandrostan-3,17-dione, 5alpha- dihydrotesosterone, 17alpha-hydroxy- alloprogesterone, 5alpha-Androstan- 3alpha,16alpha,17beta-triol, 11beta-Hydroxyandrostenedione, Dehydroepiandrosterone, 5alpha- androstanedione, 5alpha-Androstane-3,11,17-trione, 5beta- androstanedione, 11beta-hydroxy testosterone, 16alpha-Hydroxytestosterone, DHEAS, 16alpha-Hydroxydehydroepiandrosterone, Estriol, 16alpha-hydroxyestrone, 3beta,16alpha-Dihydroxy- androstenone sulfate, 16alpha-hydroxy androst-4-ene-3,17-dione, 5beta-Androstan- 3alpha,16alpha,17beta-triol, 16alpha-Hydroxyetiocholanolone, 16alpha-hydroxyandrosterone, 5beta-Androstan- 3alpha,17beta-diol-11-one, 11-Ketoetiocholanolone, 5alpha-Androstan- 3alpha,17beta-diol-11-one, 11-Ketoandrosterone

Diagram labels: Fetal adrenal glands, placenta and peripheral metabolism in pregnancy
References:
- Barnard L et al. (2020) The A-ring reduction of 11-ketotestosterone is efficiently catalysed by AKR1D1 and SRD5A2 but not SRD5A1. J Steroid Biochem Mol Biol. PMID 32629108
- Storbeck KH et al. (2013) 11β-Hydroxydihydrotestosterone and 11-ketodihydrotestosterone, novel C19 steroids with androgenic activity: a putative role in castration resistant prostate cancer? Mol Cell Endocrinol. PMID 23856005